# tartrate dehydrogenase
EC 1.1.1.93
Class: Oxidoreductases > Acting on the CH-OH group of donors > With NAD+ or NADP+ as acceptor
Systematic name: tartrate:NAD+ oxidoreductase
Also called: mesotartrate dehydrogenase

## Reaction
- tartrate + NAD+ = oxaloglycolate + NADH + H+

## Reactions in KEGG
- meso-Tartaric acid + NAD+ <=> 2-Hydroxy-3-oxosuccinate + NADH + H+ (R02545)
- (R,R)-Tartaric acid + NAD+ <=> 2-Hydroxy-3-oxosuccinate + NADH + H+ (R06180)

## Substrates
- tartrate; NAD+

## Products
- oxaloglycolate; NADH; H+

## Pathways
- Glyoxylate and dicarboxylate metabolism (map00630)
- Metabolic pathways (map01100)

## Comment
- meso-tartrate and (R,R)-tartrate act as substrates. Requires Mn2+ and a monovalent cation.

## Orthologs
- tartrate dehydrogenase/decarboxylase / D-malate dehydrogenase (ttuC, dmlA, K07246): E. coli dmlA

## History
- EC 1.1.1.93 created 1972

## References
- Kohn LD et al. Tartaric acid metabolism. V. Crystalline tartrate dehydrogenase. J Biol Chem 243:2479-85 (1968) PMID:4297261
